Cct6a: innate immunity interactions
Curated in InnateDB. Organism: Mus musculus.

- Eed interacts with Cct6a (physical association). coimmunoprecipitation, stem cell, embryo, PMID 24457600; affinity chromatography technology, PMID 24457600